Th1- and Th2-like lymphocytes, and the key regulatory cytokines and their interactions in SS
Use of localised gene transfer to develop new treatment strategies for the salivary component of Sjögren's syndrome. M Kok, et al. Ann Rheum Dis. 2003 Nov;62(11):1038-1046. PMC1754372, F2

Schematic drawing of a salivary gland with a high endothelial venule, representing the lymphocyte traffic, the role of intercellular adhesion molecule-1 (ICAM-1)/leucocyte function associated antigen-1 (LFA-1), the formation of Th1- and Th2-like lymphocytes, and the key regulatory cytokines and their interactions in SS. The imbalance in Th1-like cells, producing proinflammatory cytokines, and Th2- like cells, results in local inflammation. The T-B cell interaction represents a pathway leading to autoantibody formation. This inflammatory microenvironment might result in tissue damage and disruption of secretory function. Also, note that the salivary gland epithelial cell can function as an antigen presenting cell (APC). Th1, T helper 1-like lymphocytes; Th2, T helper 2-like lymphocytes; Lymph, lymphocytes.

Possible Homo sapiens genes, matched automatically to the figure's text: ICAM1, IL1B, IL6, IFNG, IL10, APC
